Organism: Mus musculus

Receptors in cell-cell communication lists:
- Cxcr3 (C-X-C chemokine receptor type 3): listed by CellTalkDB, ConnectomeDB2025; PMID 9653165, 11225989, 10556837
- Ccr7 (C-C chemokine receptor type 7): listed by CellTalkDB; PMID 10072485

Ligand: Ccl21c
Protein name: C-C motif chemokine 21c